Ecoli-GEM: Alanine and Aspartate Metabolism
Organism: Escherichia coli str. K-12 substr. MG1655
9 reactions and 13 genes.

- L-Alanine ⇌ D-Alanine in the cytosol. Alanine racemase (EC 5.1.1.1), encoded by dadX [b1190] or alr [b4053].
- D-Alanine + FAD + H2O → FADH2 + Ammonium + Pyruvate in the cytosol. D-Amino acid dehydrogenase (EC 1.4.99.1), encoded by dadA [b1189].
- 2-Oxoglutarate + L-Alanine ⇌ L-Glutamate + Pyruvate in the cytosol. L-alanine transaminase (EC 2.6.1.2), encoded by alaA [b2290] or alaC [b2379].
- 2-Oxoglutarate + L-Aspartate ⇌ L-Glutamate + Oxaloacetate in the cytosol. Aspartate transaminase (EC 2.6.1.1), encoded by aspC [b0928] or tyrB [b4054].
- L-Asparagine + H2O → L-Aspartate + Ammonium in the periplasm. L-asparaginase (EC 3.5.1.38, 3.5.5.4, 3.5.1.1), encoded by ansB [b2957].
- L-Asparagine + H2O → L-Aspartate + Ammonium in the cytosol. L-asparaginase (EC 3.5.1.38, 3.5.5.4, 3.5.1.1), encoded by ansA [b1767] or iaaA [b0828].
- L-Aspartate + ATP + L-Glutamine + H2O → AMP + L-Asparagine + L-Glutamate + H+ + Diphosphate in the cytosol. Asparagine synthase (glutamine-hydrolysing) (EC 6.3.5.4), encoded by asnB [b0674].
- L-Aspartate + ATP + Ammonium → AMP + L-Asparagine + H+ + Diphosphate in the cytosol. Asparagine synthetase (EC 6.3.1.1, 6.3.5.4), encoded by asnA [b3744] or asnB [b0674].
- L-Aspartate → Fumarate + Ammonium in the cytosol. L-aspartase (EC 4.3.1.1), encoded by aspA [b4139].